hoxc13a (ZFIN:ZDB-GENE-000822-4)
Organism: Danio rerio
Type: Gene Ontology causal activity model

Annotated activities:
- hoxc13a acts causally upstream of or within fin regeneration [PMID 17437127]